# GABA-A receptor, alpha1-alpha2-beta2-beta3-gamma2
Organism: Homo sapiens
Complex Portal accession: CPX-26404
Also called: GABA-A (a1-a2-b2-b3-g2) receptor; Gamma-aminobutyric acid (GABA-A) receptor; GABA-A receptor alpha1-alpha2-beta2-beta3-gamma2; GABRA1-GABRA2-GABRB2-GABRB3-GABRG2 receptor
Assembly: Heteropentamer

Ligand-gated chloride channel which acts as the main driver of fast inhibitory neurotransmission in the nervous system. GABA (CHEBI:16865), the major inhibitory neurotransmitter in the vertebrate brain, mediates neuronal inhibition by binding to the GABA/benzodiazepine receptor and opening a chloride ion-selective pore. GABA-A receptors assemble in specific combinations of receptor subunits from a pool of nineteen in a cell-type specific manner, giving rise to receptors with distinct distributions and functions in both physiological and disease states. Their many allosteric sites, which bind compounds with anticonvulsant, anti-anxiety, analgesic, sedative and anaesthetic properties make GABA-A receptors attractive drug targets. GABA-A receptors are also found in liver, smooth airways muscle and immune cells.

Properties: Most GABA-A receptors contain one type of alpha and beta subunit, and a single gamma polypeptide in a ratio of 2:2:1. This GABA-A receptor assembly contains 1 x a1, 1 x a2, 1 x b2, 1 x b3 and 1 x g2 subunits ordered either in a b3-a1-b2-a2-g2 (shown here), b2-a1-b3-a2-g2 or a b3-a1-g2-b2-a2 arrangement counterclockwise around a central chloride ion channel gated by GABA and modulated by a variety of different drugs. Neurotransmitter binding site is typically at the extracellular interface between two neighboring subunits, where the principal face (+) is made up of three loops (A, B, and C), and the complementary face (-) of three beta-strands and one loop (D, E, F, or G). Binding sites for GABA and benzodiazepine are thought to be at the b2+/a1- and a1+/g2- at the principal and complementary interfaces, respectively. Receptor components comprise an extracellular domain (ECD) rich in beta-sheets, a transmembrane domain (TMD) consisting of four alpha helices, and two intracellular, unstructured loops; a short M1-2 and a longer M3-4 loop, connecting the alpha-helices. The ECDs harbor the sites for the natural agonist GABA and drugs, such as benzodiazepines, while the TMD hosts the binding site for allosteric modulators such as endogenous neurosteroids. The gamma2 subunit carries the benzodiazepine binding site.

Gene Ontology: GABA-A receptor complex (GO:1902711); GABA-A receptor activity (GO:0004890); chloride channel activity (GO:0005254); benzodiazepine receptor activity (GO:0008503); synaptic transmission, GABAergic (GO:0051932)

Components:
GABRA1 (Gamma-aminobutyric acid receptor subunit alpha-1, UniProt P14867), 1 copy
GABRG2 (Gamma-aminobutyric acid receptor subunit gamma-2, UniProt P18507), 1 copy
GABRB3 (Gamma-aminobutyric acid receptor subunit beta-3, UniProt P28472), 1 copy
GABRA2 (Gamma-aminobutyric acid receptor subunit alpha-2, UniProt P47869), 1 copy
GABRB2 (Gamma-aminobutyric acid receptor subunit beta-2, UniProt P47870), 1 copy

Ligands: Gamma-aminobutyric acid (CHEBI:16865)
PDB structures: 9CXC, 9CTJ, 9CSB
EMDB maps: EMD-45985, EMD-45908
hu.MAP: huMAP3_08073.1
Evidence: physical interaction evidence used in manual assertion (ECO:0000353); emdb:EMD-45890
References: PMID 37607940, PMID 32879488, PMID 35933426, PMID 34417930, PMID 37892178, PMID 39843743